Curated lipid reactions of one Homo sapiens enzyme (SwissLipids):

1. 1 desmosterol + 1 FMNH2 + 1 O2 => 1 (24S)-25-epoxycholesterol + 1 H2O + 1 FMN + 1 H+ (RHEA:53233)
2. 1 desmosterol + 1 O2 + 1 FMNH2 => 1 H2O + 1 FMN + 1 cholesta-5,24Z-dien-3beta,27-diol + 1 H+ (RHEA:53237)
3. 1 cholesta-5,7-dien-3beta-ol + 1 O2 + 1 FMNH2 => 1 cholesta-5,7-dien-3beta,25-diol + 1 H2O + 1 H+ + 1 FMN (RHEA:53241)
4. 1 FMNH2 + 1 O2 + 1 cholesta-5,7-dien-3beta-ol => 1 FMN + 1 H2O + 1 H+ + 1 cholesta-5,7-dien-3beta,24S-diol (RHEA:53245)
5. 1 O2 + 1 cholestanol + 1 FMNH2 => 1 H+ + 1 H2O + 1 (24S)-hydroxycholestanol + 1 FMN (RHEA:53809)

The entry described above is CYP46A1 (Cholesterol 24-hydroxylase, Q9Y6A2), Homo sapiens.